MNXR167055: reaction in the MetaNetX namespace

Reaction: (2E)-13-methyltetradecenoyl-CoA (MNXM101112) + H(+) (MNXM1) + NADPH (MNXM738702) = isopentadecanoyl-CoA (MNXM33350) + NADP(+) (MNXM5)
Mass and charge balanced.
Compounds:
- (2E)-13-methyltetradecenoyl-CoA (MNXM101112; chebi:71460), C36H58N7O17P3S, charge -4, SMILES CC(C)CCCCCCCCC/C=C/C(=O)SCCNC(=O)CCNC(=O)[C@H](O)C(C)(C)COP(=O)([O-])OP(=O)([O-])OC[C@H]1O[C@@H](N2C=NC3=C2N=CN=C3N)[C@H](O)[C@@H]1OP(=O)([O-])[O-]
- H(+) (MNXM1; mnx:PROTON), H, charge 1, SMILES [H+]
- NADPH (MNXM738702; chebi:57783), C21H26N7O17P3, charge -4, SMILES NC(=O)C1=CN([C@@H]2O[C@H](COP(=O)([O-])OP(=O)([O-])OC[C@H]3O[C@@H](N4C=NC5=C4N=CN=C5N)[C@H](OP(=O)([O-])[O-])[C@@H]3O)[C@@H](O)[C@H]2O)C=CC1
- isopentadecanoyl-CoA (MNXM33350; chebi:70827), C36H60N7O17P3S, charge -4, SMILES CC(C)CCCCCCCCCCCC(=O)SCCNC(=O)CCNC(=O)[C@H](O)C(C)(C)COP(=O)([O-])OP(=O)([O-])OC[C@H]1O[C@@H](N2C=NC3=C2N=CN=C3N)[C@H](O)[C@@H]1OP(=O)([O-])[O-]
- NADP(+) (MNXM5; chebi:58349), C21H25N7O17P3, charge -3, SMILES NC(=O)C1=CC=C[N+]([C@@H]2O[C@H](COP(=O)([O-])OP(=O)([O-])OC[C@H]3O[C@@H](N4C=NC5=C4N=CN=C5N)[C@H](OP(=O)([O-])[O-])[C@@H]3O)[C@@H](O)[C@H]2O)=C1

The same reaction in each source database:
- Rhea 35363: (2E)-13-methyltetradecenoyl-CoA + NADPH + H(+) = isopentadecanoyl-CoA + NADP(+)
